2-methylpropan-1-amine,FADH2:O2 N-oxidoreductase
KEGG reaction R11403

Equation
2-Methylpropanamine + FADH2 + Oxygen <=> N-(2-Methylpropanyl)hydroxylamine + FAD + H2O

Compounds
H2O (C00001, H2O)
Oxygen (C00007, O2)
FAD (C00016, C27H33N9O15P2)
FADH2 (C01352, C27H35N9O15P2)
2-Methylpropanamine (C02787, C4H11N)
N-(2-Methylpropanyl)hydroxylamine (C21369, C4H11NO)

Substrate-product pairs
2-Methylpropanamine / N-(2-Methylpropanyl)hydroxylamine (RC00298)

Enzymes
isobutylamine N-monooxygenase (EC 1.14.14.30)

Cross-references
RHEA: 48867
